(2R,3S)-trans-coutarate (cpd31935) in ModelSEED biochemistry

formula C13H10O8, charge -2, mass 294.217; SMILES O=C(/C=C/c1ccc(O)cc1)O[C@H](C(=O)[O-])[C@@H](O)C(=O)[O-]; InChIKey INYJZRKTYXTZHP-MFFLNWJUSA-L

Synonyms: 2R,3S)-2-hydroxy-3-{[(2E)-3-(4-hydroxyphenyl)prop-2-enoyl]oxy}butanedioic acid; trans-coutarate; trans-coutaric acid; trans-p-coumaroyltartaric acid

MetaCyc CPD-16578

Formed in:
- meso-Tartrate + 1-O-coumaroyl-beta-D-glucose <=> D-Glucose + (2R,3S)-trans-coutarate (rxn42486)
Consumed in:
- Acetyl-CoA + (2R,3S)-trans-coutarate <=> CoA + 2-O-acetyl-3-O-trans-(p-coumaroyl)-meso-tartarate (rxn47710)